a ubiquinone (cpd43501) in ModelSEED biochemistry

Formed in:
- Nitrate + a ubiquinol <=> H2O + Nitrite + a ubiquinone (rxn49860)
- 2 H+ [inside] + Nitrate [inside] + a ubiquinol [inside] <=> H2O [inside] + 2 H+ [outside] + Nitrite [inside] + a ubiquinone [inside] (rxn49866)
- 2 H+ [outside] + Nitrite [outside] + 3 a ubiquinol [inside] <=> 2 H2O [outside] + NH3 [outside] + 3 a ubiquinone [inside] (rxn49868)
- 2 O2 + a ubiquinol <=> 2 H+ + 2 O2- + a ubiquinone (rxn49872)
- O2 [inside] + H+ [inside] + 2 a ubiquinol [inside] <=> 2 H2O [inside] + H+ [outside] + 2 a ubiquinone [inside] (rxn49939)
- O2 + 2 a ubiquinol <=> 2 H2O + 2 a ubiquinone (rxn49940)
- O2 [inside] + 4 H+ [inside] + 2 a ubiquinol [inside] <=> 2 H2O [inside] + 4 H+ [outside] + 2 a ubiquinone [inside] (rxn51195)
- a ubiquinol <=> 2 H+ + 2 e- + a ubiquinone (rxn53803)
Consumed in:
- Succinate + a ubiquinone <=> Fumarate + a ubiquinol (rxn48854)
- H2O + Phenylacetyl-CoA + 2 a ubiquinone <=> phenylglyoxylyl-CoA + 2 a ubiquinol (rxn49007)
- D-Glucose + a ubiquinone <=> Gluconolactone + a ubiquinol (rxn49459)
- D-Fructose + a ubiquinone <=> 5-Dehydro-D-fructose + a ubiquinol (rxn49472)
- NADH + H+ + a ubiquinone <=> NAD + a ubiquinol (rxn49528)
- Reduced electron-transferring flavoprotein + a ubiquinone <=> H+ + oxidized [electron-transfer flavoprotein] + a ubiquinol (rxn49592)
- Ethanol + a ubiquinone <=> Acetaldehyde + a ubiquinol (rxn49773)
- H2O + Pyruvate + a ubiquinone <=> CO2 + Acetate + a ubiquinol (rxn49790)
- S-Dihydroorotate + a ubiquinone <=> Orotate + a ubiquinol (rxn49837)
- Glycerol-3-phosphate + a ubiquinone <=> Glycerone-phosphate + a ubiquinol (rxn49841)
- 2 H+ [inside] + H2 [inside] + a ubiquinone [inside] <=> 2 H+ [outside] + a ubiquinol [inside] (rxn49852)
- Formate + H+ + a ubiquinone <=> CO2 + a ubiquinol (rxn49855)
- NADH [inside] + 5 H+ [inside] + a ubiquinone [inside] <=> NAD [inside] + 4 H+ [outside] + a ubiquinol [inside] (rxn49857)
- H2O + D-Alanine + a ubiquinone <=> NH3 + Pyruvate + a ubiquinol (rxn49926)
- NADH [inside] + H+ [inside] + Na+ [inside] + a ubiquinone [inside] <=> NAD [inside] + Na+ [outside] + a ubiquinol [inside] (rxn50905)
- L-Proline + a ubiquinone <=> H+ + 1-Pyrroline-5-carboxylate + a ubiquinol (rxn51544)
- H2O + Caffeine + a ubiquinone <=> 1,3,7-Trimethyluric acid + a ubiquinol (rxn52411)
- ProtoporphyrinogenIX + 3 a ubiquinone <=> Protoporphyrin + 3 a ubiquinol (rxn55566)